Roles of INH-induced genes in the context of a proposed pathway for mycolic acid biosynthesis
Exploring drug-induced alterations in gene expression in Mycobacterium tuberculosis by microarray hybridization. Michael Wilson, et al. Proc Natl Acad Sci U S A. 1999 Oct 26;96(22):12833-12838. PMC23119, F3

Roles of INH-induced genes in the context of a proposed pathway for mycolic acid biosynthesis. (a) Mycolic acids of M. tuberculosis are elongated by the multienzyme, AcpM-dependent FAS-II complex (, , ). By analogy with the Escherichia coli FAS-II system (), the enzymatic steps required for the addition of a two-carbon subunit, provided by malonyl-AcpM (highlighted in bold), are shown together with some of the proteins that contribute to the process. Activated INH (INH*) is thought to inhibit FAS-II by binding to NADH in the pocket of InhA and by forming a covalent, ternary complex between KasA and AcpM (, ). The operon-like cluster of genes encoding AccD6, FabD, KasA, KasB, and AcpM (red) all were induced by INH (Table ), perhaps as a consequence of the depleted meromycolate pool. In contrast, neither fabG nor inhA, which are organized into a two-gene cluster at a separate position on the chromosome, was induced by INH (Fig. ). (b) A proposed mycolate synthesis pathway shows the predicted roles of FAS-II, described above, and FAS-I, which elongates short-chain fatty-acyl-CoA esters (, ). The precise fatty acyl intermediates and ACP-charging enzymes that mediate the FAS-I to FAS-II transition have not been characterized. Meromycolate chains can be functionalized by several different moieties (). For clarity, however, only the cyclopropyl-containing meromycolate and the enzymes that introduce the distal (Cma1) and proximal (Cma2) moieties are shown (). The mycolyl transferase (FbpC) is one of several exported proteins predicted to catalyze the transesterification of mycolates to carbohydrate moieties in the cell wall (). Microarray hybridization experiments showed that fbpC (red) also was induced by INH treatment.

Possible Homo sapiens genes, matched automatically to the figure's text: CS, INHA, CMA1
